MNXR188131: D-glucose transport via PEP:Pyr PTS

Reaction: D-glucose [side 1] + phosphoenolpyruvate [side 2] = D-glucose 6-phosphate [side 2] + pyruvate [side 2]
Mass and charge balanced. Transport between compartments.
Compounds:
- D-glucose (MNXM1364061; chebi:4167), C6H12O6, charge 0, SMILES OC[C@H]1OC(O)[C@H](O)[C@@H](O)[C@@H]1O
- phosphoenolpyruvate (MNXM73; chebi:58702), C3H2O6P, charge -3, SMILES C=C(OP(=O)([O-])[O-])C(=O)[O-]
- D-glucose 6-phosphate (MNXM1364111; chebi:61548), C6H11O9P, charge -2, SMILES O=P([O-])([O-])OC[C@H]1OC(O)[C@H](O)[C@@H](O)[C@@H]1O
- pyruvate (MNXM23; chebi:15361), C3H3O3, charge -1, SMILES CC(=O)C(=O)[O-]

The same reaction in each source database:
- BiGG GLCpts (D-glucose transport via PEP:Pyr PTS): D-Glucose 6-phosphate [cytosol] + Pyruvate [cytosol] = Phosphoenolpyruvate [cytosol] + D-Glucose [extracellular]
- BiGG GLCptspp (D-glucose transport via PEP:Pyr PTS (periplasm)): D-Glucose 6-phosphate [cytosol] + Pyruvate [cytosol] = Phosphoenolpyruvate [cytosol] + D-Glucose [periplasm]
- ModelSEED rxn05226 (D-glucose transport via PEP:Pyr PTS; GLCpts; Glucose-phosphotransferase (PTS) system; mannitol-specific PTS system IIA component; mannitol-specific PTS system IIBC component; mannose-specific PTS system component IIAB; mannose-specific PTS system component IIC; mannose-specific PTS system component IID): D-Glucose [outside] + Phosphoenolpyruvate [inside] = Pyruvate [inside] + D-glucose-6-phosphate [inside]
- ModelSEED rxn08612 (D-glucose transport via PEP:Pyr PTS (periplasm); D-glucose transport via PEP:Pyr PTS; GLCptspp; Glucose-phosphotransferase (PTS) system; mannitol-specific PTS system IIA component; mannitol-specific PTS system IIBC component; mannose-specific PTS system component IIAB; mannose-specific PTS system component IIC; mannose-specific PTS system component IID): D-Glucose [outside] + Phosphoenolpyruvate [inside] = Pyruvate [inside] + D-glucose-6-phosphate [inside]
- VMH GLCpts: Phosphoenolpyruvate [cytosol] + D-glucose [extracellular] => Pyruvate [cytosol] + D-Glucose 6-phosphate [cytosol]
- VMH GLCptspp: Phosphoenolpyruvate [cytosol] + D-glucose [periplasm] => Pyruvate [cytosol] + D-Glucose 6-phosphate [cytosol]
